MNXR164368: reaction in the MetaNetX namespace

Reaction: a holo-[L-arginyl-carrier protein] + a holo-[L-seryl-carrier protein] + 2 H(+) + vanchrobactin = O-[S-(L-seryl)pantetheine-4'-phosphoryl]-L-serine residue + a 2,3-dihydroxybenzoyl-L-arginyl-[L-arginyl-carrier protein] + H2O
Mass and charge balanced.
EC numbers: 2.3.1

The same reaction in each source database:
- MetaCyc RXN-19502: a 2,3-dihydroxybenzoyl-L-arginyl-[L-arginyl-carrier protein] + an L-seryl-[L-seryl-carrier protein] + H2O => vanchrobactin + a holo-[L-arginyl-carrier protein] + a holo-[L-seryl-carrier protein] + 2 H+
